# HrcA regulon

Organism: Gluconacetobacter diazotrophicus PAl 5
Source: RegPrecise 3
Regulator type: Transcription factor
Regulation mode: repressor
Size: 2 genes in 1 operons
Method: comparative genomics reconstruction; positions are relative to the first gene's start codon

Regulated operons:
- groS-groL. Site: CTGGCACTCTCGTGCGGAGAGTGCCAA at -109 (score 7.3). Genes: groS (Gdia_0272): Heat shock protein 60 family co-chaperone GroES; groL (Gdia_0271): Heat shock protein 60 family chaperone GroEL.

Biological process: Heat shock response
Effector: Heat shock
Regulator family: HrcA
Regulator locus tag: Gdia_2083
Regulog: HrcA - Rhodospirillales
